Automatic matches of the figure's words to Homo sapiens gene names (unchecked): NOTCH1, HES2, HES4, HES7, NOTCH2, HES3, HES6, HES5, NOTCH3, NOTCH4, HES1, DYM, TCEA1

Caption: The Notch signaling pathway. Interaction of a ligand (e.g., Delta or Jagged) with the Notch receptor (e.g., N1) initiates cleavage events at site 2 (S2) and site 3 (S3) by α- and γ-secretase, respectively, resulting in release of the intracellular domain of the receptor (NICD) from the cell membrane. NICD is then translocated into the nucleus where it forms a transcription activating complex triggering target gene (Hes, Hrt) transcription. Our data indicate that EtOH inhibits γ-secretase activity and thus, Notch signaling, in vascular SMC.
Paper: Ethanol inhibits γ-secretase proteolytic activity in vascular smooth muscle cells. Ekaterina Hatch, et al. Alcohol Clin Exp Res. ;39(11):2115-2122. PMC4624494, Figure 1
Pathway figure: Notch signaling pathway
